Reaction: UDP + alpha,alpha-trehalose + H(+) = UDP-alpha-D-glucose + D-glucose
Mass and charge balanced.
Compounds:
- UDP (MNXM1102128; chebi:58223), C9H11N2O12P2, charge -3, SMILES O=C1C=CN([C@@H]2O[C@H](COP(=O)([O-])OP(=O)([O-])[O-])[C@@H](O)[C@H]2O)C(=O)N1
- alpha,alpha-trehalose (MNXM1364185; chebi:16551), C12H22O11, charge 0, SMILES OC[C@H]1O[C@H](O[C@H]2O[C@H](CO)[C@@H](O)[C@H](O)[C@H]2O)[C@H](O)[C@@H](O)[C@@H]1O
- H(+) (MNXM1; mnx:PROTON), H, charge 1, SMILES [H+]
- UDP-alpha-D-glucose (MNXM1364019; chebi:58885), C15H22N2O17P2, charge -2, SMILES O=C1C=CN([C@@H]2O[C@H](COP(=O)([O-])OP(=O)([O-])O[C@H]3O[C@H](CO)[C@@H](O)[C@H](O)[C@H]3O)[C@@H](O)[C@H]2O)C(=O)N1
- D-glucose (MNXM1364061; chebi:4167), C6H12O6, charge 0, SMILES OC[C@H]1OC(O)[C@H](O)[C@@H](O)[C@@H]1O

The same reaction in each source database:
- KEGG: UDP-glucose + D-Glucose <=> alpha,alpha-Trehalose + UDP
- MetaCyc: UDP-alpha-D-glucose + D-glucopyranose => alpha,alpha-trehalose + UDP + H+
- ModelSEED: UDP-glucose + D-Glucose = UDP + TRHL

Names: UDP-D-glucose:D-glucose 1-alpha-D-glucosyltransferase; alpha,alpha-trehalose synthase
EC numbers: 2.4.1.245 (alpha,alpha-trehalose synthase)
Source identifiers: KEGG R11306, MetaCyc RXN-9613, ModelSEED rxn44034
MetaNetX MNXR143729
